Myh8 (MGI:MGI:1339712)
Organism: Mus musculus
Type: Gene Ontology causal activity model

Annotated activities:
- Myh8 has protein binding; input Eef1a1 [PMID 21689717]
Other statements:
- Myh8 (part of myosin complex (located in cell of skeletal muscle (part of forelimb))) [PMID 1728586]